Pathway figure: Mechanistic Insights of Qingre Jiedu Recipe Based on Network Pharmacology Approach against Heart Failure
Paper: Mechanistic Insights of Qingre Jiedu Recipe Based on Network Pharmacology Approach against Heart Failure. Xuan Li, et al. Evid Based Complement Alternat Med. 2022;2022:9024394. PMC8820871, F4
Possible Homo sapiens genes, matched automatically to the figure's text: SCAP, PTEN, POLI, BAD, MAL, FRK, MYB, CYC1

Caption: The pharmacological mechanisms of how the QJ recipe treats HF. The PI3K-Akt signaling pathway plays a crucial role in the treatment of HF. The targets in red could be considered important in the mechanism diagram of PI3K-Akt signaling pathway.
